Proflavine
Mus musculus, Comparative Toxicogenomics Database, MeSH D011370

Effects on cell and tissue processes:
- Proflavine inhibits the reaction [Vitamin A results in increased positive regulation of retinoic acid receptor signaling pathway], in Embryo, Mammalian, Fibroblasts, Cell Line (PMID 30818834)
